EC 5.4.99.61, precorrin-8X methylmutase (SABIO-RK enzyme)
Other names: precorrin isomerase; hydrogenobyrinic acid-binding protein
Class: Isomerases > Intramolecular transferases (mutases) > Transferring other groups

Reactions measured:
- Precorrin 8X <-> Hydrogenobyrinate